Complex: GNAI1-GPSM2-SAPCD2 complex
Species: Homo sapiens
Database: CORUM
Synonyms: SAPCD2-Galphai-LGN complex
Functions: establishment of mitotic spindle orientation; asymmetric cell division
Cell line: HEK-293T cells
Purification: coimmunoprecipitation; pull down
Reference: PMID 26766442

Subunits (3):
- GNAI1 (G protein subunit alpha i1): Guanine nucleotide-binding protein G(i) subunit alpha-1
- GPSM2 (G protein signaling modulator 2): G-protein-signaling modulator 2
- SAPCD2 (suppressor APC domain containing 2): Suppressor APC domain-containing protein 2
